Regulon: Cobalamin regulon
Species: Shewanella pealeana ATCC 700345
Database: RegPrecise 3
Biological process: Cobalamin biosynthesis
Effector: Adenosylcobalamin
Regulator family: RF00174
Regulog: Cobalamin - Shewanellaceae
Regulator type: RNA regulatory element
Size: 8 genes in 2 operons
Method: comparative genomics reconstruction; positions are relative to the first gene's start codon

Regulated operons:
- btuB. Element: TATTTTAGTCAACTT... at -346 (score 68.8). Genes: btuB (Spea_3206): Outer membrane vitamin B12 receptor BtuB.
- btuD-btuC-cobT-cobS-cobU-cbiP-btuR. Element: AGCTTATAATAAAAA... at -272 (score 45.2). Genes: btuD (Spea_3382): Vitamin B12 ABC transporter, ATPase component BtuD; btuC (Spea_3381): Vitamin B12 ABC transporter, permease component BtuC; cobT (Spea_3380): Nicotinate-nucleotide--dimethylbenzimidazole phosphoribosyltransferase (EC 2.4.2.21); cobS (Spea_3379): Cobalamin synthase; cobU (Spea_3378): Adenosylcobinamide-phosphate guanylyltransferase (EC 2.7.7.62); cbiP (Spea_3377): Cobyric acid synthase; btuR (Spea_3376): Cob(I)alamin adenosyltransferase (EC 2.5.1.17).
